A KEGG ortholog group

Pathways:
  Vitamin digestion and absorption (map04977)

Diseases:
  Vitamin B12 deficiency anaemia (H01277)
  Chronic benign proteinuria (H02972)

Functional classification:
  KEGG Orthology (KO) > Brite Hierarchies > Protein families: signaling and cellular processes > Exosome
  Exosome > Exosomal proteins > Exosomal proteins of other body fluids (saliva and urine)

This ortholog is cubilin.
KEGG ortholog K14616
Symbol: CUBN

Genes in model organisms:
  Homo sapiens (human): CUBN
  Mus musculus (house mouse): Cubn
  Drosophila melanogaster (fruit fly): X:complement(9558665..>9571308) Cubn, Cubn2
  Caenorhabditis elegans (nematode): cubn-1
  Rattus norvegicus (rat): Cubn
  Danio rerio (zebrafish): cubn

Cross-references:
  GO: 0031419

References:
  Kozyraki R et al. The human intrinsic factor-vitamin B12 receptor, cubilin: molecular characterization and chromosomal mapping of the gene to 10p within the autosomal  recessive megaloblastic anemia (MGA1) region. Blood 91:3593-600 (1998) PMID:9572993
  Seetharam B and Yammani RR. Cobalamin transport proteins and their cell-surface receptors. Expert Rev Mol Med 5:1-18 (2003) doi:10.1017/S1462399403006422
  Green R. Ins and outs of cellular cobalamin transport. Blood 115:1476-7 (2010) doi:10.1182/blood-2009-12-254037
